A compound

Properties:
* Formula: C30H50O
* Exact mass: 426.3862
* Mol weight: 426.72

Reactions:
* (S)-2,3-Epoxysqualene <=> this compound (R09689, EC 5.4.99.32)

Pathways:
* Sesquiterpenoid and triterpenoid biosynthesis (map00909)

The compound described above: Protostadienol
KEGG compound C19820
Also called: (17Z)-Protosta-17(20),24-dien-3beta-ol

Cross-references:
* PubChem: 135626287
